Organism: Homo sapiens

Regulation collected from pathway and interaction resources:
HNF4A (Hepatocyte nuclear factor 4-alpha) acts on [this gene product] [SPIKE; PMID 11723251]
GLI1 (Transcription activator GLI1) induces transcription of [this gene product] [TFactS; PMID 17873912, 19095649]
STAT6 (Signal transducer and activator of transcription 6) regulates transcription of [this gene product] [PAZAR; PMID 21828071]
Small molecules without a cited paper, each acts on [this gene product]: 2733526 [CancerDrugsDB]

Intercellular roles and location: intracellular, transmembrane, transmembrane predicted

Target: FMO1
Identifier: Q01740
Protein name: Flavin-containing monooxygenase 1